Organism: Homo sapiens

Receptors in cell-cell communication lists:
VIPR1 (Vasoactive intestinal polypeptide receptor 1): listed by CellTalkDB, Cellinker (via LIANA), LRdb, OmniPath ligrecextra, Ramilowski 2015, connectomeDB2020, iTALK; secreted ligand; literature supported; PMID 26198319, 32196115, 8886855

Ligand: PTMA
Protein name: Prothymosin alpha